Tumor Necrosis Factor by Microbial Pathogens
Modulation of Tumor Necrosis Factor by Microbial Pathogens. Masmudur M Rahman, et al. PLoS Pathog. 2006 Feb;2(2):e4. PMC1383482, F1

TNF-mediated death and survival pathways are activated following interaction with the TNFRs. The apoptotic pathway is activated through TNFR1 by forming the DISC, which activates caspase-8. Activated caspase-8 or −10 then activates the proapoptotic Bcl-2 family members, which leads to cell death by releasing cytochrome c from mitochondria and loss of MMP. The NF-κB-mediated survival pathway is activated by both TNFR1 and TNFR2. Association of TRAFs with these receptors activate signaling proteins like NIK (NF-κB inhibitor kinase) and MEKK1 (MAPK kinase 1), which activate the inhibitor of NF-κB (IkB) kinase (IKK) signalosome complex. IKK phosphorylates IkB, resulting in the degradation of the inhibitor. The free NF-κB than translocates to nucleus to induce the expression of inflammatory or antiapoptotic genes.

Automatic matches of the figure's words to Homo sapiens gene names (unchecked): TNF, TRADD, FADD, BID, BAX
Automatic matches of the figure's words to Mus musculus gene names (unchecked): Tnf, Tradd, Rip, Fadd, Bid, Bax
